Thermodynamics of the reactions of laminaribiose phosphorylase (EC 2.4.1.31), NIST TECRDB

laminaribiose(aq) + orthophosphate(aq) = D-glucose(aq) + D-glucose 1-phosphate(aq)
  Goldemberg S.H.; Marechal L.R.; DeSouza B.C.; J. Biol. Chem.; 241 45 (1966). Method: chromatography. Buffer: imidazole (0.04 mol dm-3).
  - K' 0.3, T 310.15 K, pH 6.5, rating B